Reaction: H2O + L-1-Pyrroline-3-hydroxy-5-carboxylate <-> L-4-Hydroxyglutamate semialdehyde (SABIO-RK)
Pathways: Arginine and proline metabolism; Metabolic pathways
KEGG Reaction: R04443